Organism: Homo sapiens

Regulation collected from pathway and interaction resources:
1. RUNX2 (Runt-related transcription factor 2) represses transcription of [this gene product] [ExTRI, NTNU.Curated; PMID 22537242]

Intercellular roles and location: ecm, extracellular, ligand, secreted

Target: GDF10
Identifier: P55107
Protein name: Growth/differentiation factor 10